Category: Ovarian Failure, Premature
Organism: Homo sapiens
Source: DisGeNet, disease

Members (6):
- CYP2C19, FMR1, NFE2L2, NR5A1, WT1, XPNPEP2